Curated chemical-gene interactions, Comparative Toxicogenomics Database
Organism: Mus musculus

The compound results in increased susceptibility to protein:
- OVAL (PMID 28529457)

Interactions in context:
- [AHR protein results in increased susceptibility to Antigens] which results in increased susceptibility to the compound (PMID 27869817)
- AHR protein results in increased susceptibility to the compound (PMID 27869817)
- Cyclosporine inhibits the reaction [[AHR protein results in increased susceptibility to Antigens] which results in increased susceptibility to the compound] (PMID 27869817)
- BMPR2 protein affects the susceptibility to [the compound co-treated with Antigens, Dermatophagoides] (PMID 22427841)
- C3 protein affects the susceptibility to [Ozone co-treated with the compound] (PMID 14701711)
- CPE gene mutant form results in increased susceptibility to the compound (PMID 16002559)
- Ozone promotes the reaction [CXCR2 protein affects the susceptibility to the compound] (PMID 15361358)
- GRK3 mutant form affects the susceptibility to the compound (PMID 10198406)
- IL1RN protein results in decreased susceptibility to [Ozone co-treated with the compound] (PMID 14754758)
- LEP gene mutant form results in increased susceptibility to the compound (PMID 12794034)
- NOS2 protein affects the reaction [2-chloroethyl ethyl sulfide affects the susceptibility to the compound] (PMID 22446026)
- NOS3 gene mutant form results in decreased susceptibility to the compound (PMID 22421449)
- N-(oxo-5,6-dihydrophenanthridin-2-yl)-N,N-dimethylacetamide hydrochloride inhibits the reaction [NOS3 gene mutant form results in decreased susceptibility to the compound] (PMID 22421449)
- NR1I2 protein affects the susceptibility to [5-alpha-Dihydroprogesterone co-treated with the compound] (PMID 17159084)
- [[Vehicle Emissions results in increased abundance of Particulate Matter] which results in increased susceptibility to OVAL protein] which results in increased susceptibility to the compound (PMID 24365139)
- Chlorpromazine inhibits the reaction [[hydroquinone results in increased expression of TNF protein] which results in increased susceptibility to the compound] (PMID 22414385)
- Cromolyn Sodium inhibits the reaction [[hydroquinone results in increased expression of TNF protein] which results in increased susceptibility to the compound] (PMID 22414385)
- [hydroquinone results in increased expression of TNF protein] which results in increased susceptibility to the compound (PMID 22414385)
- TNFRSF1A protein results in increased susceptibility to the compound (PMID 21070800)

Effects on cell and tissue processes:
- [Acrolein results in increased positive regulation of response to drug] which results in increased susceptibility to the compound, in Lung (PMID 30608172)
- [Air Pollutants results in increased positive regulation of response to drug] which results in increased susceptibility to the compound, in Bronchi (PMID 30641074)
- [Antigens, Dermatophagoides results in increased positive regulation of response to drug] which results in increased susceptibility to the compound, in Bronchi (PMID 32798538)
- [Dust results in increased positive regulation of response to drug] which results in increased susceptibility to the compound, in Bronchi (PMID 30641074)
- [Dust results in increased positive regulation of response to drug] which results in increased susceptibility to the compound, in Lung (PMID 32777237)
- Genistein inhibits the reaction [[Antigens, Dermatophagoides results in increased positive regulation of response to drug] which results in increased susceptibility to the compound], in Bronchi (PMID 32798538)
- IL1RL1 gene mutant form inhibits the reaction [[Dust results in increased positive regulation of response to drug] which results in increased susceptibility to the compound], in Lung (PMID 32777237)
- IL1RL1 protein modified form inhibits the reaction [[Dust results in increased positive regulation of response to drug] which results in increased susceptibility to the compound], in Lung (PMID 32777237)
- [Industrial Waste results in increased positive regulation of response to drug] which results in increased susceptibility to the compound, in Bronchi (PMID 30641074)
- [[Ovalbumin co-treated with Acrolein] results in increased positive regulation of response to drug] which results in increased susceptibility to the compound, in Lung (PMID 30608172)
- [Ovalbumin results in increased positive regulation of response to drug] which results in increased susceptibility to the compound, in Lung (PMID 30608172)
- [Toluene 2,4-Diisocyanate results in increased positive regulation of response to drug] which results in increased susceptibility to the compound, in Lung (PMID 31071364)
- [[AHR protein results in increased susceptibility to Antigens] which results in increased susceptibility to the compound] which results in increased positive regulation of smooth muscle contraction, in Bronchi (PMID 27869817)
- [AHR protein results in increased susceptibility to the compound] which results in increased positive regulation of smooth muscle contraction, in Bronchi (PMID 27869817)
- Antigens, Dermatophagoides promotes the reaction [the compound results in increased positive regulation of smooth muscle contraction], in Lung (PMID 29792201)
- Cyclosporine inhibits the reaction [[AHR protein results in increased susceptibility to the compound] which results in increased positive regulation of smooth muscle contraction], in Bronchi (PMID 27869817)
- FPS-ZM1 inhibits the reaction [Toluene 2,4-Diisocyanate promotes the reaction [the compound results in increased positive regulation of smooth muscle contraction]], in Bronchi (PMID 33075463)
- [Membrane Transport Modulators results in decreased activity of TRPV3 protein] inhibits the reaction [Smoke promotes the reaction [the compound results in increased positive regulation of smooth muscle contraction]], in Bronchi, Muscle, Smooth (PMID 29658714)
- the compound results in increased positive regulation of smooth muscle contraction, in Bronchi, Muscle, Smooth (PMID 29658714)
- the compound results in increased positive regulation of smooth muscle contraction, in Lung (PMID 29792201)
- the compound results in increased positive regulation of smooth muscle contraction, in Bronchi (PMID 32777237, 33075463)
- pyrazolanthrone inhibits the reaction [Toluene 2,4-Diisocyanate promotes the reaction [the compound results in increased positive regulation of smooth muscle contraction]], in Bronchi (PMID 33075463)
- Smoke promotes the reaction [the compound results in increased positive regulation of smooth muscle contraction], in Bronchi, Muscle, Smooth (PMID 29658714)
- Toluene 2,4-Diisocyanate promotes the reaction [the compound results in increased positive regulation of smooth muscle contraction], in Bronchi (PMID 33075463)
- the compound inhibits the reaction [Phenylephrine results in increased positive regulation of vasoconstriction], in Uterine Artery (PMID 22421449)
- NOS3 gene mutant form inhibits the reaction [the compound inhibits the reaction [Phenylephrine results in increased positive regulation of vasoconstriction]], in Uterine Artery (PMID 22421449)
- N-(oxo-5,6-dihydrophenanthridin-2-yl)-N,N-dimethylacetamide hydrochloride inhibits the reaction [NOS3 gene mutant form inhibits the reaction [the compound inhibits the reaction [Phenylephrine results in increased positive regulation of vasoconstriction]]], in Uterine Artery (PMID 22421449)
- the compound results in decreased respiratory system process, in Lung (PMID 33640443)
- Ovalbumin promotes the reaction [the compound results in decreased respiratory system process], in Lung (PMID 33640443)
- polyhexamethyleneguanidine promotes the reaction [the compound results in decreased respiratory system process], in Lung (PMID 33640443)
- IC 87114 inhibits the reaction [[Toluene 2,4-Diisocyanate results in increased response to chemical] which results in increased susceptibility to the compound], in Lung (PMID 33711354)
- N-(1-(7-fluoro-2-(pyridin-2-yl)quinolin-3-yl)ethyl)-9H-purin-6-amine inhibits the reaction [[Toluene 2,4-Diisocyanate results in increased response to chemical] which results in increased susceptibility to the compound], in Lung (PMID 33711354)
- [Toluene 2,4-Diisocyanate results in increased response to chemical] which results in increased susceptibility to the compound, in Lung (PMID 33711354)
- andrographolide inhibits the reaction [[Tobacco Smoke Pollution results in increased response to xenobiotic stimulus] which results in increased susceptibility to the compound], in Lung (PMID 31128153)
- [Tobacco Smoke Pollution results in increased response to xenobiotic stimulus] which results in increased susceptibility to the compound, in Lung (PMID 31128153)
- Chlorpromazine inhibits the reaction [hydroquinone promotes the reaction [the compound results in increased vasoconstriction]], in Trachea (PMID 22414385)
- Cromolyn Sodium inhibits the reaction [hydroquinone promotes the reaction [the compound results in increased vasoconstriction]], in Trachea (PMID 22414385)
- hydroquinone promotes the reaction [the compound results in increased vasoconstriction], in Trachea (PMID 22414385)
- the compound results in increased vasoconstriction, in Trachea (PMID 22414385)

Compound: Methacholine Chloride (MeSH D016210)
